Organism: Escherichia coli K-12 MG1655
General function: transcription, DNA-templated
Specific function: This protein is a repressor of division inhibition gene dicB.

## Gene Ontology
Function: cell cycle; cell division; DNA binding; regulation of transcription, DNA-templated; transcription, DNA-templated

Protein: Repressor protein of division inhibition gene dicB (dicC, b1569, UniProt P06965)